MNXR118034: RXN-13346.c

Reaction: CO2 + prodeoxyviolacein + H2O = H(+) + O2 + protodeoxyviolaceinate
Mass and charge balanced.
Compounds:
- CO2 (MNXM13; chebi:16526), CO2, charge 0, SMILES O=C=O
- prodeoxyviolacein (MNXM98911; metacycM:CPD-14322), C20H13N3O, charge 0, SMILES O=C1N=C(C2=CNC3=C2C=CC=C3)C=C1C1=CNC2=CC=CC=C21
- H2O (WATER; mnx:WATER), H2O, charge 0, SMILES [H]O[H]
- H(+) (MNXM1; mnx:PROTON), H, charge 1, SMILES [H+]
- O2 (MNXM735438; chebi:15379), O2, charge 0, SMILES O=O
- protodeoxyviolaceinate (MNXM97268; chebi:90907), C21H14N3O2, charge -1, SMILES O=C([O-])C1=C(C2=CNC3=C2C=CC=C3)C=C(C2=CNC3=C2C=CC=C3)N1

The same reaction in each source database:
- MetaCyc RXN-13346: protodeoxyviolaceinate + dioxygen + H+ => prodeoxyviolacein + CO2 + H2O
- ModelSEED rxn23607 (RXN-13346.c): O2 + H+ + protodeoxyviolaceinate = H2O + CO2 + prodeoxyviolacein
